Sigma 32 (RNA polymerase sigma factor RpoH, rpoH, UniProt P0AGB3)

Organism: Escherichia coli K-12

Regulation
Sigma 32 activates (+) Promoter

Function
Sigma factors are initiation factors that promote the attachment of RNA polymerase to specific initiation sites and are then released. This sigma factor is involved in regulation of expression of heat shock genes. Intracellular concentration of free RpoH protein increases in response to heat shock, which causes association with RNA polymerase (RNAP) and initiation of transcription of heat shock genes, including numerous global transcriptional regulators and genes involved in maintaining membrane functionality and homeostasis. RpoH is then quickly degraded, leading to a decrease in the rate of synthesis of heat shock proteins and shut-off of the heat shock response.